Curated chemical-gene interactions, Comparative Toxicogenomics Database (part 7 of 21)
Organism: Mus musculus

- Acetylcysteine inhibits the reaction [[the compound co-treated with Dietary Fats co-treated with Cholesterol co-treated with Cholic Acid] results in increased expression of CD36 protein] (PMID 35622622)
- [the compound affects the susceptibility to [Lipopolysaccharides co-treated with IFNG protein]] which results in decreased expression of CD36 mRNA (PMID 29718165)
- [the compound co-treated with Dietary Fats co-treated with Cholesterol co-treated with Cholic Acid] results in increased expression of CD36 protein (PMID 35622622)
- [the compound co-treated with sodium arsenite] results in increased expression of CD36 mRNA (PMID 30208560)
- the compound inhibits the reaction [[Lipopolysaccharides co-treated with IFNG protein] results in increased expression of CD36 mRNA] (PMID 29718165)
- Decitabine inhibits the reaction [[the compound affects the susceptibility to [Lipopolysaccharides co-treated with IFNG protein]] which results in decreased expression of CD36 mRNA] (PMID 29718165)
- [Dietary Sucrose co-treated with Dietary Fats co-treated with the compound co-treated with Diethylhexyl Phthalate co-treated with Tetrachlorodibenzodioxin co-treated with 2,4,5,2',4',5'-hexachlorobiphenyl] results in increased expression of CD36 mRNA (PMID 30722647)
- [Tetrachlorodibenzodioxin co-treated with the compound co-treated with 2,4,5,2',4',5'-hexachlorobiphenyl co-treated with Diethylhexyl Phthalate co-treated with Dietary Fats] results in increased expression of CD36 mRNA (PMID 23756648)
- trichostatin A inhibits the reaction [[the compound affects the susceptibility to [Lipopolysaccharides co-treated with IFNG protein]] which results in decreased expression of CD36 mRNA] (PMID 29718165)
- [the compound co-treated with Tretinoin] results in decreased expression of CD40 mRNA (PMID 30951980)
- [the compound results in increased susceptibility to CpG ODN 1826] which results in increased expression of CD40 protein (PMID 28811679)
- [the compound co-treated with Tretinoin] results in decreased expression of CD44 mRNA (PMID 30951980)
- [the compound co-treated with Diethylhexyl Phthalate co-treated with diethyl phthalate co-treated with diisononyl phthalate co-treated with di-n-octyl phthalate co-treated with Dibutyl Phthalate co-treated with butylbenzyl phthalate co-treated with diisodecyl phthalate] results in decreased expression of CDH1 protein (PMID 37364641)
- SNAI1 protein promotes the reaction [the compound results in decreased expression of CDH1 protein] (PMID 27480627)
- Melatonin inhibits the reaction [the compound results in decreased expression of CDK1 mRNA] (PMID 36633214)
- Melatonin inhibits the reaction [the compound results in decreased expression of CDK1 protein] (PMID 36633214)
- Melatonin inhibits the reaction [the compound results in decreased expression of CDK4 mRNA] (PMID 36633214)
- the compound results in increased phosphorylation of and results in increased activity of CDK5 protein (PMID 32278051)
- Melatonin inhibits the reaction [the compound results in increased expression of CDK6 mRNA] (PMID 36633214)
- Melatonin inhibits the reaction [the compound results in increased expression of CDK6 protein] (PMID 36633214)
- Calcitriol inhibits the reaction [the compound results in increased expression of CDKN1A protein] (PMID 38725370)
- [the compound co-treated with Tretinoin] results in decreased expression of CDKN2B mRNA (PMID 30951980)
- [1-Methyl-3-isobutylxanthine co-treated with the compound co-treated with INS protein] results in increased expression of CEBPA protein (PMID 26820058)
- [the compound co-treated with 1-Methyl-3-isobutylxanthine co-treated with Dexamethasone co-treated with INS protein] results in increased expression of CEBPA mRNA (PMID 30665118)
- [the compound co-treated with 1-Methyl-3-isobutylxanthine co-treated with INS protein] results in increased expression of CEBPA mRNA (PMID 27273607)
- MAP2K3 protein inhibits the reaction [MIR21A mRNA inhibits the reaction [the compound results in increased expression of CEBPA mRNA]] (PMID 26996129)
- MAP2K3 protein inhibits the reaction [MIR21A mRNA inhibits the reaction [the compound results in increased expression of CEBPA protein]] (PMID 26996129)
- Mifepristone inhibits the reaction [the compound results in increased expression of CEBPA mRNA] (PMID 27145005)
- MIR21A mRNA inhibits the reaction [the compound results in increased expression of CEBPA mRNA] (PMID 26996129)
- MIR21A mRNA inhibits the reaction [the compound results in increased expression of CEBPA protein] (PMID 26996129)
- the compound promotes the reaction [CEBPB protein results in increased expression of FABP4 mRNA] (PMID 25068083)
- the compound promotes the reaction [[NR3C1 protein co-treated with CEBPB protein] results in increased expression of FABP4 mRNA] (PMID 25068083)
- [Tetrachlorodibenzodioxin co-treated with 2,4,5,2',4',5'-hexachlorobiphenyl co-treated with Diethylhexyl Phthalate co-treated with the compound] results in increased expression of CEBPB mRNA (PMID 28433925)
- the compound promotes the reaction [[NR3C1 protein co-treated with CEBPD protein] results in increased expression of FABP4 mRNA] (PMID 25068083)
- [Dietary Fats co-treated with the compound] results in increased expression of CEL mRNA (PMID 36632902)
- [the compound co-treated with Tretinoin] results in decreased expression of CERS1 mRNA (PMID 30951980)
- [Dextran Sulfate co-treated with the compound] results in decreased expression of CES1D protein (PMID 35999755)
- [Tetrachlorodibenzodioxin co-treated with 2,4,5,2',4',5'-hexachlorobiphenyl co-treated with Diethylhexyl Phthalate co-treated with the compound] results in decreased expression of CES2E mRNA (PMID 28433925)
- [Dextran Sulfate co-treated with the compound] results in increased expression of CFB protein (PMID 35999755)
- [the compound co-treated with 1-Methyl-3-isobutylxanthine co-treated with INS protein] results in increased expression of CFD mRNA (PMID 27273607)
- INS1 protein affects the reaction [the compound results in increased expression of CFD mRNA] (PMID 25068083)
- INS1 protein affects the reaction [the compound results in increased expression of CFD protein] (PMID 25068083)
- [Dextran Sulfate co-treated with the compound] results in increased expression of CFH protein (PMID 35999755)
- [Dextran Sulfate co-treated with the compound] results in decreased expression of CFL1 protein (PMID 35999755)
- rhosin inhibits the reaction [the compound results in increased phosphorylation of CFL1 protein] (PMID 39527977)
- [Y 27632 co-treated with the compound] results in decreased phosphorylation of CFL1 protein (PMID 39527977)
- [Dextran Sulfate co-treated with the compound] results in increased expression of CGREF1 protein (PMID 35999755)
- the compound results in decreased expression of and results in decreased activity of CHAT protein (PMID 34655688)
- HDAC2 protein affects the reaction [the compound results in decreased expression of CHAT protein] (PMID 34655688)
- Melatonin inhibits the reaction [the compound results in increased expression of CHEK1 mRNA] (PMID 36633214)
- Melatonin inhibits the reaction [the compound results in increased expression of CHEK1 protein] (PMID 36633214)
- Melatonin inhibits the reaction [the compound results in increased expression of CHEK2 mRNA] (PMID 36633214)
- Melatonin inhibits the reaction [the compound results in increased expression of CHEK2 protein] (PMID 36633214)
- [Dietary Fats co-treated with the compound] results in increased expression of CHKA mRNA (PMID 36632902)
- [Tetrachlorodibenzodioxin co-treated with 2,4,5,2',4',5'-hexachlorobiphenyl co-treated with Diethylhexyl Phthalate co-treated with the compound] results in increased expression of CIART mRNA (PMID 28433925)
- [the compound co-treated with Diethylhexyl Phthalate co-treated with Tetrachlorodibenzodioxin co-treated with 2,4,5,2',4',5'-hexachlorobiphenyl] results in increased expression of CIDEC mRNA (PMID 30722647)
- [Dietary Fats co-treated with Dietary Sucrose] promotes the reaction [[the compound co-treated with Diethylhexyl Phthalate co-treated with Tetrachlorodibenzodioxin co-treated with 2,4,5,2',4',5'-hexachlorobiphenyl] results in increased expression of CIDEC mRNA] (PMID 30722647)
- [NR1H4 gene mutant form affects the susceptibility to the compound] which results in increased expression of CIDEC mRNA (PMID 30245210)
- [Tetrachlorodibenzodioxin co-treated with 2,4,5,2',4',5'-hexachlorobiphenyl co-treated with Diethylhexyl Phthalate co-treated with the compound] results in increased expression of CIDEC mRNA (PMID 28433925)
- 4-methyl-N1-(3-phenylpropyl)benzene-1,2-diamine inhibits the reaction [the compound results in decreased expression of CLDN1 mRNA] (PMID 33485121)
- Acetylcysteine inhibits the reaction [the compound results in decreased expression of CLDN1 mRNA] (PMID 33485121)
- benzyloxycarbonylvalyl-alanyl-aspartyl fluoromethyl ketone inhibits the reaction [the compound results in decreased expression of CLDN1 mRNA] (PMID 33485121)
- [the compound co-treated with Stigmasterol] results in increased expression of CLDN11 mRNA (PMID 30245210)
- NR1H4 gene mutant form inhibits the reaction [[the compound co-treated with Stigmasterol] results in increased expression of CLDN11 mRNA] (PMID 30245210)
- 4-methyl-N1-(3-phenylpropyl)benzene-1,2-diamine inhibits the reaction [the compound results in decreased expression of CLDN4 mRNA] (PMID 33485121)
- Acetylcysteine inhibits the reaction [the compound results in decreased expression of CLDN4 mRNA] (PMID 33485121)
- benzyloxycarbonylvalyl-alanyl-aspartyl fluoromethyl ketone inhibits the reaction [the compound results in decreased expression of CLDN4 mRNA] (PMID 33485121)
- [the compound co-treated with Tretinoin] results in decreased expression of CLDN4 mRNA (PMID 30951980)
- [the compound co-treated with Tretinoin] results in decreased expression of CLDN6 mRNA (PMID 30951980)
- [Dextran Sulfate co-treated with the compound] results in decreased expression of CLIC1 protein (PMID 35999755)
- [Tetrachlorodibenzodioxin co-treated with 2,4,5,2',4',5'-hexachlorobiphenyl co-treated with Diethylhexyl Phthalate co-treated with the compound] results in decreased expression of CLOCK mRNA (PMID 28433925)
- [the compound co-treated with Tretinoin] results in decreased expression of CLU mRNA (PMID 30951980)
- [the compound results in decreased methylation of CMAH intron] which results in decreased abundance of 5-hydroxymethylcytosine (PMID 30044229)
- [the compound co-treated with Tretinoin] results in decreased expression of CMTM7 mRNA (PMID 30951980)
- [the compound co-treated with Tretinoin] results in increased expression of CNMD mRNA (PMID 30951980)
- [the compound co-treated with Tretinoin] results in decreased expression of CNN1 mRNA (PMID 30951980)
- [the compound co-treated with Tretinoin] results in decreased expression of COL12A1 mRNA (PMID 30951980)
- [the compound co-treated with Tretinoin] results in decreased expression of COL1A1 mRNA (PMID 30951980)
- the compound promotes the reaction [Dietary Fats results in increased expression of COL1A1 mRNA] (PMID 33265944)
- ESR2 protein affects the reaction [the compound results in increased expression of COL1A1 protein] (PMID 35051763)
- [the compound co-treated with Tretinoin] results in decreased expression of COL1A2 mRNA (PMID 30951980)
- the compound promotes the reaction [Dietary Fats results in increased expression of COL3A1 mRNA] (PMID 33265944)
- [the compound co-treated with Tretinoin] results in decreased expression of COL5A1 mRNA (PMID 30951980)
- [the compound results in increased susceptibility to Estradiol] which results in decreased expression of COL6A2 mRNA (PMID 27312807)
- [the compound co-treated with Tretinoin] results in decreased expression of COL8A1 mRNA (PMID 30951980)
- the compound inhibits the reaction [Estradiol results in increased expression of COX1 mRNA] (PMID 28476547)
- the compound inhibits the reaction [Estradiol results in increased expression of COX1 protein] (PMID 28476547)
- the compound promotes the reaction [Estradiol results in decreased expression of COX1 mRNA] (PMID 28476547)
- the compound promotes the reaction [Estradiol results in decreased expression of COX1 protein] (PMID 28476547)
- Melatonin inhibits the reaction [the compound results in decreased expression of COX1 protein] (PMID 36549428)
- [the compound co-treated with Tretinoin] results in decreased expression of COX8A mRNA (PMID 30951980)
- [NR1H4 gene mutant form affects the susceptibility to the compound] which results in increased expression of COX8B mRNA (PMID 30245210)
- LHB protein affects the reaction [the compound results in decreased expression of CPLX1 mRNA] (PMID 17706920)
- [the compound co-treated with Diethylhexyl Phthalate co-treated with Dibutyl Phthalate co-treated with butylbenzyl phthalate co-treated with diethyl phthalate co-treated with di-n-octyl phthalate co-treated with diisodecyl phthalate co-treated with diisononyl phthalate] results in decreased expression of CPT1A mRNA (PMID 35739755)
- [the compound co-treated with Resveratrol co-treated with Corn Oil] results in increased expression of CPT1A mRNA (PMID 36432690)
- [the compound co-treated with sodium arsenite] results in increased expression of CPT1A mRNA (PMID 30208560)
- [the compound co-treated with Tetrachlorodibenzodioxin co-treated with 2,4,5,2',4',5'-hexachlorobiphenyl co-treated with Diethylhexyl Phthalate] affects the reaction [[Dietary Fats co-treated with Sucrose] affects the expression of CPT1A mRNA] (PMID 25909471)
- [Tetrachlorodibenzodioxin co-treated with 2,4,5,2',4',5'-hexachlorobiphenyl co-treated with Diethylhexyl Phthalate co-treated with the compound] results in increased expression of CPT1A mRNA (PMID 28433925)
- [the compound co-treated with Diethylhexyl Phthalate co-treated with Dibutyl Phthalate co-treated with butylbenzyl phthalate co-treated with diethyl phthalate co-treated with di-n-octyl phthalate co-treated with diisodecyl phthalate co-treated with diisononyl phthalate] results in decreased expression of CPT1B mRNA (PMID 35739755)
- [Tetrachlorodibenzodioxin co-treated with 2,4,5,2',4',5'-hexachlorobiphenyl co-treated with Diethylhexyl Phthalate co-treated with the compound] results in increased expression of CPT1B mRNA (PMID 28433925)
- [the compound co-treated with Diethylhexyl Phthalate co-treated with Dibutyl Phthalate co-treated with butylbenzyl phthalate co-treated with diethyl phthalate co-treated with di-n-octyl phthalate co-treated with diisodecyl phthalate co-treated with diisononyl phthalate] results in decreased expression of CPT2 mRNA (PMID 35739755)
- [the compound co-treated with Resveratrol co-treated with Corn Oil] results in increased expression of CPT2 mRNA (PMID 36432690)
- 2-(2-amino-3-methoxyphenyl)-4H-1-benzopyran-4-one inhibits the reaction [the compound results in increased phosphorylation of and results in increased activity of CREB1 protein] (PMID 21813366)
- the compound results in increased phosphorylation of and results in increased activity of CREB1 protein (PMID 21813366)
- Pertussis Toxin inhibits the reaction [the compound results in increased phosphorylation of and results in increased activity of CREB1 protein] (PMID 21813366)
- CREB3 protein affects the reaction [the compound results in decreased expression of MMP2 mRNA] (PMID 33930482)
- CREB3 protein affects the reaction [the compound results in decreased expression of MMP2 protein] (PMID 33930482)
- CREB3 protein affects the reaction [the compound results in decreased expression of PTGS2 mRNA] (PMID 33930482)
- CREB3 protein affects the reaction [the compound results in decreased expression of PTGS2 protein] (PMID 33930482)
- CREB3 protein affects the reaction [the compound results in increased expression of PRL3C1 mRNA] (PMID 33930482)
- CREB3 protein affects the reaction [the compound results in increased expression of PRL8A2 mRNA] (PMID 33930482)
- [the compound co-treated with Tretinoin] results in decreased expression of CREB3L1 mRNA (PMID 30951980)
- [Tetrachlorodibenzodioxin co-treated with 2,4,5,2',4',5'-hexachlorobiphenyl co-treated with Diethylhexyl Phthalate co-treated with the compound] results in decreased expression of CREM mRNA (PMID 28433925)
- [diethyl phthalate co-treated with Dibutyl Phthalate co-treated with butylbenzyl phthalate co-treated with diisodecyl phthalate co-treated with bis(2-propylheptyl)phthalate co-treated with the compound co-treated with 3,5,6-trichloro-2-pyridinol co-treated with 3-phenoxybenzoic acid co-treated with Dichlorodiphenyl Dichloroethylene] results in increased expression of CRH mRNA (PMID 32518293)
- [diethyl phthalate co-treated with Dibutyl Phthalate co-treated with butylbenzyl phthalate co-treated with diisodecyl phthalate co-treated with bis(2-propylheptyl)phthalate co-treated with the compound co-treated with 3,5,6-trichloro-2-pyridinol co-treated with 3-phenoxybenzoic acid co-treated with Dichlorodiphenyl Dichloroethylene] results in decreased expression of CRHR1 mRNA (PMID 32518293)
- [the compound co-treated with Resveratrol co-treated with Corn Oil] results in increased expression of CROT mRNA (PMID 36432690)
- [Tetrachlorodibenzodioxin co-treated with 2,4,5,2',4',5'-hexachlorobiphenyl co-treated with Diethylhexyl Phthalate co-treated with the compound] results in decreased expression of CROT mRNA (PMID 28433925)
- Centella asiatica extract inhibits the reaction [the compound results in increased secretion of CRP protein] (PMID 38042274)
- [Tetrachlorodibenzodioxin co-treated with 2,4,5,2',4',5'-hexachlorobiphenyl co-treated with Diethylhexyl Phthalate co-treated with the compound] results in increased expression of CRY2 mRNA (PMID 28433925)
- the compound promotes the reaction [CTCF protein binds to FTO intron] (PMID 36469784)
- HDAC2 protein affects the reaction [the compound results in decreased expression of CTNNB1 mRNA] (PMID 37372067)
- HDAC2 protein affects the reaction [the compound results in decreased expression of CTNNB1 protein] (PMID 37372067)
- the compound results in increased expression of and affects the localization of CTSB protein (PMID 34186417)
- coenzyme Q10 inhibits the reaction [the compound results in increased expression of and affects the localization of CTSB protein] (PMID 34186417)
- coenzyme Q10 inhibits the reaction [the compound results in increased expression of CTSB mRNA] (PMID 34186417)
- the compound results in increased expression of and affects the localization of CTSD protein (PMID 34186417)
- coenzyme Q10 inhibits the reaction [the compound results in increased expression of and affects the localization of CTSD protein] (PMID 34186417)
- coenzyme Q10 inhibits the reaction [the compound results in increased expression of CTSD mRNA] (PMID 34186417)
- [Dextran Sulfate co-treated with the compound] results in decreased expression of CTSL protein (PMID 35999755)
- [the compound co-treated with LIF protein] results in decreased expression of CUBN mRNA (PMID 30951980)
- [the compound co-treated with Diethylhexyl Phthalate co-treated with Dibutyl Phthalate co-treated with butylbenzyl phthalate co-treated with diethyl phthalate co-treated with di-n-octyl phthalate co-treated with diisodecyl phthalate co-treated with diisononyl phthalate] results in increased expression of CXCL1 mRNA (PMID 35739755)
- the compound promotes the reaction [OVAL protein results in increased secretion of CXCL1 protein] (PMID 27087817)
- [Ovalbumin co-treated with the compound] results in increased expression of and results in increased secretion of CXCL1 protein (PMID 29737898)
- [the compound affects the susceptibility to Ovalbumin] which results in increased expression of CXCL12 protein (PMID 29737898)
- [the compound co-treated with Tretinoin] results in decreased expression of CXCL12 mRNA (PMID 30951980)
- [XRCC6 gene mutant form results in increased susceptibility to potassium bromate] affects the reaction [the compound affects the expression of CXCL3 mRNA] (PMID 27082013)
- [Tetrachlorodibenzodioxin co-treated with 2,4,5,2',4',5'-hexachlorobiphenyl co-treated with Diethylhexyl Phthalate co-treated with the compound] results in decreased expression of CYB5R3 mRNA (PMID 28433925)
- [the compound co-treated with Diethylhexyl Phthalate co-treated with Dibutyl Phthalate co-treated with butylbenzyl phthalate co-treated with diethyl phthalate co-treated with di-n-octyl phthalate co-treated with diisodecyl phthalate co-treated with diisononyl phthalate] results in increased expression of CYBA mRNA (PMID 35739755)
- [the compound co-treated with Tretinoin] results in decreased expression of CYBA mRNA (PMID 30951980)
- Melatonin inhibits the reaction [the compound results in increased expression of CYBA mRNA] (PMID 36633214)
- [the compound co-treated with Diethylhexyl Phthalate co-treated with Dibutyl Phthalate co-treated with butylbenzyl phthalate co-treated with diethyl phthalate co-treated with di-n-octyl phthalate co-treated with diisodecyl phthalate co-treated with diisononyl phthalate] results in increased expression of CYBB mRNA (PMID 35739755)
- Melatonin inhibits the reaction [the compound results in increased expression of CYBB mRNA] (PMID 36633214)
- [the compound co-treated with Diethylhexyl Phthalate co-treated with Dibutyl Phthalate co-treated with butylbenzyl phthalate co-treated with diethyl phthalate co-treated with di-n-octyl phthalate co-treated with diisodecyl phthalate co-treated with diisononyl phthalate] results in increased expression of CYCS protein (PMID 35739755)
- the compound deficiency inhibits the reaction [the compound results in decreased expression of CYP11A1 mRNA] (PMID 23707772)
- [diethyl phthalate co-treated with Dibutyl Phthalate co-treated with butylbenzyl phthalate co-treated with diisodecyl phthalate co-treated with bis(2-propylheptyl)phthalate co-treated with the compound co-treated with 3,5,6-trichloro-2-pyridinol co-treated with 3-phenoxybenzoic acid co-treated with Dichlorodiphenyl Dichloroethylene] results in decreased expression of CYP11A1 mRNA (PMID 32518293)
- Flavonoids inhibits the reaction [the compound results in decreased expression of CYP11A1 mRNA] (PMID 36966614, 39239657)
- Flavonoids inhibits the reaction [the compound results in decreased expression of CYP11A1 protein] (PMID 39239657)
- Melatonin inhibits the reaction [the compound results in decreased expression of CYP11A1 protein] (PMID 38440074)
- pyrazolanthrone inhibits the reaction [the compound results in increased expression of CYP11A1 mRNA] (PMID 26209791, 28697429)
- pyrazolanthrone inhibits the reaction [the compound results in increased expression of CYP11A1 protein] (PMID 26209791)
- [diethyl phthalate co-treated with Dibutyl Phthalate co-treated with butylbenzyl phthalate co-treated with diisodecyl phthalate co-treated with bis(2-propylheptyl)phthalate co-treated with the compound co-treated with 3,5,6-trichloro-2-pyridinol co-treated with 3-phenoxybenzoic acid co-treated with Dichlorodiphenyl Dichloroethylene] results in decreased expression of CYP11B1 mRNA (PMID 32518293)
- the compound promotes the reaction [Estradiol results in increased expression of CYP17A1 mRNA] (PMID 28476547)
- the compound promotes the reaction [Estradiol results in increased expression of CYP17A1 protein] (PMID 28476547)
- Flavonoids inhibits the reaction [the compound results in decreased expression of CYP17A1 mRNA] (PMID 39239657)
- Flavonoids inhibits the reaction [the compound results in decreased expression of CYP17A1 protein] (PMID 39239657)
- Melatonin inhibits the reaction [the compound results in decreased expression of CYP17A1 protein] (PMID 38440074, 38538260)
- the compound affects the reaction [CYP19A1 affects the expression of GDF9 mRNA] (PMID 11985600)
- the compound affects the reaction [CYP19A1 affects the expression of IGF1 mRNA] (PMID 11985600)
- the compound affects the reaction [CYP19A1 affects the expression of IGF1R mRNA] (PMID 11985600)
- [the compound co-treated with Diethylhexyl Phthalate] results in increased expression of CYP19A1 mRNA (PMID 22828881)
- [the compound co-treated with Diethylhexyl Phthalate] results in increased expression of CYP19A1 protein (PMID 22828881)
- pyrazolanthrone inhibits the reaction [the compound results in increased expression of CYP19A1 mRNA] (PMID 28697429)
- pyrazolanthrone inhibits the reaction [the compound results in increased expression of CYP19A1 protein] (PMID 28697429)
- the compound inhibits the reaction [Tetrachlorodibenzodioxin results in increased activity of CYP1A1 protein] (PMID 11061999)
- Centella asiatica extract inhibits the reaction [the compound results in increased expression of CYP1A1 mRNA] (PMID 38042274)
- [Tetrachlorodibenzodioxin co-treated with the compound co-treated with 2,4,5,2',4',5'-hexachlorobiphenyl co-treated with Diethylhexyl Phthalate] results in increased expression of CYP1A1 mRNA (PMID 23756648)
- [Cesium-137 co-treated with the compound] results in decreased expression of CYP1A2 mRNA (PMID 29477810)
- [Tetrachlorodibenzodioxin co-treated with 2,4,5,2',4',5'-hexachlorobiphenyl co-treated with Diethylhexyl Phthalate co-treated with the compound] results in decreased expression of CYP1A2 mRNA (PMID 28433925)
- [Dietary Sucrose co-treated with Dietary Fats co-treated with the compound co-treated with Diethylhexyl Phthalate co-treated with Tetrachlorodibenzodioxin co-treated with 2,4,5,2',4',5'-hexachlorobiphenyl] results in decreased expression of CYP1A3 mRNA (PMID 30722647)
- [the compound co-treated with Tretinoin] results in decreased expression of CYP1B1 mRNA (PMID 30951980)
- Centella asiatica extract inhibits the reaction [the compound results in increased expression of CYP1B1 mRNA] (PMID 38042274)
- the compound promotes the reaction [Estradiol results in increased expression of CYP21A1 mRNA] (PMID 28476547)
- [Tetrachlorodibenzodioxin co-treated with 2,4,5,2',4',5'-hexachlorobiphenyl co-treated with Diethylhexyl Phthalate co-treated with the compound] results in increased expression of CYP2A4 mRNA (PMID 28433925)
- [the compound co-treated with Diethylhexyl Phthalate co-treated with Tetrachlorodibenzodioxin co-treated with 2,4,5,2',4',5'-hexachlorobiphenyl] affects the expression of CYP2B10 mRNA (PMID 30722647)
- [the compound co-treated with retinol acetate] results in increased expression of CYP2B10 mRNA (PMID 28123100)
- [Dietary Fats co-treated with Dietary Sucrose] affects the reaction [[the compound co-treated with Diethylhexyl Phthalate co-treated with Tetrachlorodibenzodioxin co-treated with 2,4,5,2',4',5'-hexachlorobiphenyl] affects the expression of CYP2B10 mRNA] (PMID 30722647)
- [LRAT gene mutant form affects the susceptibility to the compound] which results in decreased expression of CYP2B10 mRNA (PMID 28123100)
- [Tetrachlorodibenzodioxin co-treated with 2,4,5,2',4',5'-hexachlorobiphenyl co-treated with Diethylhexyl Phthalate co-treated with the compound] results in decreased expression of CYP2C29 mRNA (PMID 28433925)
- [the compound co-treated with retinol acetate] results in increased expression of CYP2C39 mRNA (PMID 28123100)
- [LRAT gene mutant form affects the susceptibility to [the compound co-treated with retinol acetate]] which results in decreased expression of CYP2C39 mRNA (PMID 28123100)
- [Tetrachlorodibenzodioxin co-treated with 2,4,5,2',4',5'-hexachlorobiphenyl co-treated with Diethylhexyl Phthalate co-treated with the compound] results in decreased expression of CYP2C54 mRNA (PMID 28433925)
- [Tetrachlorodibenzodioxin co-treated with 2,4,5,2',4',5'-hexachlorobiphenyl co-treated with Diethylhexyl Phthalate co-treated with the compound] results in decreased expression of CYP2C67 mRNA (PMID 28433925)
- [Tetrachlorodibenzodioxin co-treated with 2,4,5,2',4',5'-hexachlorobiphenyl co-treated with Diethylhexyl Phthalate co-treated with the compound] results in decreased expression of CYP2C68 mRNA (PMID 28433925)
- [Dietary Fats co-treated with the compound] results in increased expression of CYP2C70 mRNA (PMID 36632902)
- [Tetrachlorodibenzodioxin co-treated with 2,4,5,2',4',5'-hexachlorobiphenyl co-treated with Diethylhexyl Phthalate co-treated with the compound] results in decreased expression of CYP2C70 mRNA (PMID 28433925)
- [potassium bromate co-treated with the compound] affects the expression of CYP2D22 mRNA (PMID 27082013)
- [XRCC6 gene mutant form results in increased susceptibility to potassium bromate] affects the reaction [[potassium bromate co-treated with the compound] affects the expression of CYP2D22 mRNA] (PMID 27082013)
- [LRAT gene mutant form affects the susceptibility to [the compound co-treated with retinol acetate]] which results in increased expression of CYP2E1 mRNA (PMID 28123100)
- [Tetrachlorodibenzodioxin co-treated with 2,4,5,2',4',5'-hexachlorobiphenyl co-treated with Diethylhexyl Phthalate co-treated with the compound] results in decreased expression of CYP2J5 mRNA (PMID 28433925)
- [Tetrachlorodibenzodioxin co-treated with 2,4,5,2',4',5'-hexachlorobiphenyl co-treated with Diethylhexyl Phthalate co-treated with the compound] results in decreased expression of CYP2R1 mRNA (PMID 28433925)
- [Tetrachlorodibenzodioxin co-treated with 2,4,5,2',4',5'-hexachlorobiphenyl co-treated with Diethylhexyl Phthalate co-treated with the compound] results in increased expression of CYP2U1 mRNA (PMID 28433925)
- [Tetrachlorodibenzodioxin co-treated with 2,4,5,2',4',5'-hexachlorobiphenyl co-treated with Diethylhexyl Phthalate co-treated with the compound] results in increased expression of CYP39A1 mRNA (PMID 28433925)

Compound: bisphenol A (MeSH C006780)
